MNXR163092: Tryptophan synthase

Reaction: Indole (MNXM1093234) + glyceraldehyde 3-phosphate (MNXM1372044) = (1S,2R)-1-C-(indol-3-yl)glycerol 3-phosphate (MNXM730763)
Not balanced or not checked.
Compounds:
- Indole (MNXM1093234; biggM:ind)
- glyceraldehyde 3-phosphate (MNXM1372044; chebi:17138), C3H7O6P, charge 0, SMILES O=CC(O)COP(=O)(O)O
- (1S,2R)-1-C-(indol-3-yl)glycerol 3-phosphate (MNXM730763; chebi:58866), C11H12NO6P, charge -2, SMILES O=P([O-])([O-])OC[C@@H](O)[C@@H](O)C1=CNC2=C1C=CC=C2

The same reaction in each source database:
- BiGG TRPS3_1 (Tryptophan synthase): Glyceraldehyde 3-phosphate + Indole = C'-(3-Indolyl)-glycerol 3-phosphate
